Reactions of a pathway with the enzymes measured for them
1. S-Adenosyl-L-methionine + N-Acetyl-N6,N6,O-tridemethylpuromycin-5'-phosphate <-> S-Adenosyl-L-homocysteine + N-Acetyl-N6,O-didemethylpuromycin-5'-phosphate
2. S-Adenosyl-L-methionine + N-Acetyl-N6,O-didemethylpuromycin-5'-phosphate <-> S-Adenosyl-L-homocysteine + N-Acetyl-O-demethylpuromycin-5'-phosphate
3. S-Adenosyl-L-methionine + N-Acetyl-O-demethylpuromycin <-> S-Adenosyl-L-homocysteine + N-Acetylpuromycin
4. Tyrosine + 3'-Amino-3'-deoxy-AMP <-> N6,N6,O-Trimethylpuromycin-5'-phosphate
5. Acetyl-CoA + N6,N6,O-Trimethylpuromycin-5'-phosphate <-> Coenzyme A + N-Acetyl-N6,N6,O-tridemethylpuromycin-5'-phosphate
6. N-Acetyl-O-demethylpuromycin-5'-phosphate <-> N-Acetyl-O-demethylpuromycin
7. H2O + N-Acetylpuromycin <-> Acetate + Puromycin
8. ATP + NAD+ <-> NADH + H+ + 3'-Keto-3'-deoxy-ATP
9. 3'-Keto-3'-deoxy-ATP <-> Diphosphate + 3'-Keto-3'-deoxy-AMP
10. 3'-Keto-3'-deoxy-AMP <-> 3'-Amino-3'-deoxy-AMP

Pathway: Puromycin biosynthesis (SABIO-RK).